Ankrd1 (MGI:MGI:1097717)
GO-CAM causal activity model. Organism: Mus musculus.

Annotated activities:
- Ankrd1 acts causally upstream of or within regulation of transcription by RNA polymerase II [PMID 9043061]
- Ankrd1 acts causally upstream of or within skeletal muscle cell differentiation [PMID 22147266]
- Ankrd1 acts causally upstream of or within phospholipase C/protein kinase C signal transduction [PMID 27353086]
- Ankrd1 has protein binding; input Ttn [PMID 14741210]
- Ankrd1 has transcription corepressor activity [PMID 9043061]
Other statements:
- Ankrd1 (located in I band (part of triceps surae muscle)) [PMID 14741210]
- Ankrd1 (located in cytoplasm) [PMID 9382869]
- Ankrd1 (located in nucleus) [PMID 9382869]
- Ankrd1 (part of protein-containing complex) [PMID 27353086]
- Ankrd1 (part of transcription regulator complex) [PMID 9043061]